N(omega)-methyl-L-arginyl-[protein] (cpd42233) in ModelSEED biochemistry

Formed in:
- S-Adenosyl-L-methionine + L-Arginyl-protein <=> S-Adenosyl-homocysteine + H+ + N(omega)-methyl-L-arginyl-[protein] (rxn52551)
- O2 + 2-Oxoglutarate + N(omega),N(omega)-dimethyl-L-arginyl-[protein] <=> CO2 + Succinate + Formaldehyde + N(omega)-methyl-L-arginyl-[protein] (rxn54452)
- O2 + 2-Oxoglutarate + N(omega),N(omega)'-dimethyl-L-arginyl-[protein] <=> CO2 + Succinate + Formaldehyde + N(omega)-methyl-L-arginyl-[protein] (rxn54476)
Consumed in:
- S-Adenosyl-L-methionine + N(omega)-methyl-L-arginyl-[protein] <=> S-Adenosyl-homocysteine + H+ + N(omega),N(omega)-dimethyl-L-arginyl-[protein] (rxn52552)
- S-Adenosyl-L-methionine + N(omega)-methyl-L-arginyl-[protein] <=> S-Adenosyl-homocysteine + H+ + N(omega),N(omega)'-dimethyl-L-arginyl-[protein] (rxn52554)
- O2 + 2-Oxoglutarate + N(omega)-methyl-L-arginyl-[protein] <=> CO2 + Succinate + Formaldehyde + L-Arginyl-protein (rxn54453)